D-glucarate degradation in Corynebacterium glutamicum (strain ATCC 13032 / DSM 20300 / JCM 1318 / BCRC 11384 / CCUG 27702 / LMG 3730 / NBRC 12168 / NCIMB 10025 / NRRL B-2784 / 534)

Class: Carbohydrate acid metabolism

Sub-pathway: 2,5-dioxopentanoate from D-glucarate
Step 2 of 2: Probable 5-dehydro-4-deoxyglucarate dehydratase, gene Cgl0453, UniProt Q8NT57, EC 4.2.1.41
  5-dehydro-4-deoxy-D-glucarate + H(+) = 2,5-dioxopentanoate + CO2 + H2O [RHEA:24608]
  Evidence for the pathway: by sequence model
